Ligated exon containing complex (Ligated exon containing complex [nucleoplasm])
Signalling relations curated in SPIKE. Organism: Homo sapiens.
Generated from Reactome Ligated_exon_containing_complex__nucleoplasm_1. Matched to Reactome 3'-polyadenylated, capped mRNA complex [nucleoplasm]

Complex with members: U2AF2, Cap Binding Complex (CBC), DHX38, EJC complex, SRSF6, SRSF11, SRSF1, Cleavage and Polyadenylation Complex, SRSF7, SRSF5, SRSF2, SRSF4, U2AF1, SRSF9, CDC40, SRSF3